TPP regulon
Bacillus subtilis subsp. subtilis str. 168, RegPrecise 3

Biological process: Thiamine biosynthesis
Effector: Thiamine pyrophosphate
Regulator family: RF00059
Regulog: TPP - Bacillales
Regulator type: RNA regulatory element
Size: 14 genes in 5 operons
Method: comparative genomics reconstruction; positions are relative to the first gene's start codon

Regulated operons:
Operon thiC
  Element: ATAGTTACTGGGGGT... at -239 (score 81.9)
  thiC (BSU08790): Thiamin biosynthesis protein ThiC
Operon thiT
  Element: ATGACCACAAGGGGA... at -200 (score 61.1)
  thiT (BSU30990): Substrate-specific component ThiT of thiamin ECF transporter
Operon ylmB
  Element: ATTCATCCTAGGGGT... at -188 (score 75.8)
  ylmB (BSU15350): N-formyl-4-amino-5-aminomethyl-2-methylpyrimidine deformylase ( EC 3.5.1.- )
Operon tenA-tenI-thiO-thiS-thiG-thiF-thiD
  Element: TTAACCACTAGGGGT... at -186 (score 80.5)
  tenA (BSU11650): 4-amino-5-aminomethyl-2-methylpyrimidine hydrolase TenA
  tenI (BSU11660): Thiamin-phosphate pyrophosphorylase (EC 2.5.1.3)
  thiO (BSU11670): Glycine oxidase ThiO (EC 1.4.3.19)
  thiS (BSU11680): Sulfur carrier protein ThiS
  thiG (BSU11690): Thiazole synthase ThiG
  thiF (BSU11700): Sulfur carrier protein adenylyltransferase ThiF
  thiD (BSU11710): Phosphomethylpyrimidine kinase (EC 2.7.4.7)
Operon ykoF-ykoE-ykoD-ykoC
  Element: CGGAAAGCACTAGGG... at -210 (score 74.9)
  ykoF (BSU13240): Additional substrate-binding component of thiamin-regulated ECF transporter for HydroxyMethylPyrimidine
  ykoE (BSU13230): Substrate-specific component YkoE of thiamin-regulated ECF transporter for HydroxyMethylPyrimidine
  ykoD (BSU13220): Duplicated ATPase component YkoD of energizing module of thiamin-regulated ECF transporter for HydroxyMethylPyrimidine
  ykoC (BSU13210): Transmembrane component YkoC of energizing module of thiamin-regulated ECF transporter for HydroxyMethylPyrimidine
